OR51S1 (olfactory receptor, family 51, subfamily S, member 1)
Signalling relations curated in SPIKE. Organism: Homo sapiens.

Member of: Olfactory receptors-F51 (family)